Target: HCP5
Organism: Homo sapiens
Identifier: Q6MZN7
Protein name: HLA class I histocompatibility antigen protein P5

Regulation collected from pathway and interaction resources:
- hsa-miR-3619 targets the mRNA of HCP5 [miRTarBase; PMID 32300102, 33693951]
- hsa-miR-27b targets the mRNA of HCP5 [miRTarBase; PMID 32357145]
- Small molecules without a cited paper, each acts on HCP5: 60750 [CancerDrugsDB]